Type: synthetic organic, approved drug

Targets:
1. CoV RNA-dependent RNA polymerase (inhibitor, inhibition; sars-cov; PMID 32284326)
2. CoV RNA-dependent RNA polymerase (inhibitor, inhibition, non-selective; sars-cov-2; PMID 32284326)
3. SARS-CoV RNA-dependent RNA polymerase (inhibitor, inhibition, non-selective; sars-cov; PMID 32284326)

Ligand: remdesivir